L-threonine biosynthesis in Mycobacterium sp. (strain MCS)

Class: Amino-acid biosynthesis

Sub-pathway: L-threonine from L-aspartate
Step 4 of 5: Homoserine kinase, gene thrB (Mmcs_3894), UniProt Q1B535, EC 2.7.1.39
  L-homoserine + ATP = O-phospho-L-homoserine + ADP + H(+) [RHEA:13985]
  Location: Cytoplasm
  Function: Catalyzes the ATP-dependent phosphorylation of L-homoserine to L-homoserine phosphate.
  Evidence for the pathway: by sequence model
